Pathway figure: Decreased cerebrospinal fluid kynurenic acid in epileptic spasms: A biomarker of response to corticosteroids
Paper: Decreased cerebrospinal fluid kynurenic acid in epileptic spasms: A biomarker of response to corticosteroids. Jingya Yan, et al. eBioMedicine. 2022 Oct;84:104280. PMC9515432, F1

Caption: Summary of the tryptophan-kynurenine pathway including metabolites, enzymes, and vitamin cofactor where relevant.
